Organism: Saccharomyces cerevisiae S288C
Source: YHTP2008, clusters from affinity purification and mass spectrometry

Subunits:
- FPR3
- SSB2

Complex: High-throughput cluster 206